Ortholog: transmembrane protein 87
KEGG ortholog K28026
Symbol: TMEM87

Genes in model organisms
Homo sapiens (human): TMEM87A, TMEM87B
Mus musculus (house mouse): Tmem87a, Tmem87b
Drosophila melanogaster (fruit fly): CG17660
Arabidopsis thaliana (thale cress): AT1G61670, AT1G72480, AT2G01070
Rattus norvegicus (rat): Tmem87b, Tmem87a
Oryza sativa japonica (Japanese rice): 4332753, 4347168, 4350693
